Reaction catalysed:
- (S)-1-pyrroline-5-carboxylate + malonyl-CoA + H2O + H(+) = (2S,5S)-5-carboxymethylproline + CO2 + CoA
Rhea reactions: (S)-1-pyrroline-5-carboxylate + malonyl-CoA + H2O + H(+) = (2S,5S)-5-carboxymethylproline + CO2 + CoA (RHEA:36663)
Pathways recorded on its proteins:
- Antibiotic biosynthesis; carbapenem biosynthesis (1)

Swiss-Prot proteins (1 in 1 organisms):
- Pectobacterium carotovorum subsp. carotovorum (Erwinia carotovora subsp. carotovora): carB (Q9XB60)

This is EC 2.3.1.226, carboxymethylproline synthase.
Class: Transferases (EC 2.-.-.-) > Acyltransferases (EC 2.3.-.-) > Transferring groups other than amino-acyl groups (EC 2.3.1.-)
Comments:
- The enzyme is involved in the biosynthesis of the carbapenem beta-lactam antibiotic (5R)-carbapen-2-em-3-carboxylate in the bacterium Pectobacterium carotovorum.
